Mycinamicin V
KEGG compound C18847

Properties
- Formula: C37H61NO12
- Exact mass: 711.4194
- Mol weight: 711.88

Reactions
- Mycinamicin IV + NADPH + Oxygen + H+ <=> Mycinamicin V + NADP+ + H2O (R10877, EC 1.14.13.-)
- Mycinamicin V + NADPH + Oxygen + H+ <=> Mycinamicin II + NADP+ + H2O (R10878, EC 1.14.13.-)

Pathways
- Biosynthesis of 12-, 14- and 16-membered macrolides (map00522)
- Metabolic pathways (map01100)
- Biosynthesis of secondary metabolites (map01110)

Modules
- Mycinamicin biosynthesis, malonyl-CoA + methylmalonyl-CoA => protomycinolide IV => mycinamicin II (M00934)

Classification
- Lipids > PK  Polyketides > PK04 Macrolides and lactone polyketides

Cross-references
- CAS: 73684-72-7
- PubChem: 135626101
- KNApSAcK: C00018285
- PDB-CCD: MYV[PDBj]
